MNXR197642: reaction in the MetaNetX namespace

Reaction: 1-O-(trans-sinapoyl)-beta-D-glucose + Cyanidin 3-O-(6''-glucosyl-2''-xylosylgalactoside) = D-glucose + cyanidin O-O-[6-O-(6-O-sinapoyl-beta-D-glucosyl)-2-O-beta-D-xylosyl-beta-D-galactoside]
Mass and charge balanced.
Compounds:
- 1-O-(trans-sinapoyl)-beta-D-glucose (MNXM1106720; chebi:16546), C17H22O10, charge 0, SMILES COC1=CC(/C=C/C(=O)O[C@@H]2O[C@H](CO)[C@@H](O)[C@H](O)[C@H]2O)=CC(OC)=C1O
- Cyanidin 3-O-(6''-glucosyl-2''-xylosylgalactoside) (MNXM1368534; seedM:cpd05519), C32H38O20, charge 0, SMILES O=C1C=C(O)C=C2OC(C3=CC=C(O)C(O)=C3)=C(O[C@@H]3O[C@H](CO[C@@H]4O[C@H](CO)[C@@H](O)[C@H](O)[C@H]4O)[C@H](O)[C@H](O)[C@H]3O[C@@H]3OC[C@@H](O)[C@H](O)[C@H]3O)C=C12
- D-glucose (MNXM1364061; chebi:4167), C6H12O6, charge 0, SMILES OC[C@H]1OC(O)[C@H](O)[C@@H](O)[C@@H]1O
- cyanidin O-O-[6-O-(6-O-sinapoyl-beta-D-glucosyl)-2-O-beta-D-xylosyl-beta-D-galactoside] (MNXM1368275; seedM:cpd33326), C43H48O24, charge 0, SMILES COC1=CC(/C=C/C(=O)OC[C@H]2O[C@@H](OC[C@H]3O[C@H](OC4=C(C5=CC=C(O)C(O)=C5)OC5=CC(O)=CC(=O)C5=C4)[C@H](O[C@@H]4OC[C@@H](O)[C@H](O)[C@H]4O)[C@@H](O)[C@H]3O)[C@H](O)[C@@H](O)[C@@H]2O)=CC(OC)=C1O

The same reaction in each source database:
- ModelSEED rxn46051: 1-O-Sinapoyl-beta-D-glucose + cyanidin 3-O-(6-O-beta-D-glucosyl-2-O-beta-D-xylosyl-beta-D-galactoside) = D-Glucose + cyanidin O-O-[6-O-(6-O-sinapoyl-beta-D-glucosyl)-2-O-beta-D-xylosyl-beta-D-galactoside]
